Ubiquitin E3 ligase (ASB12, TCEB1, TCEB2, CUL5, RNF7)

Organism: Homo sapiens

Subunits
Ankyrin repeat and SOCS box protein 12 (ASB12, UniProt Q8WXK4). Probable substrate-recognition component of a SCF-like ECS (Elongin-Cullin-SOCS-box protein) E3 ubiquitin-protein ligase complex which mediates the ubiquitination and subsequent proteasomal degradation of target proteins.
Cullin-5 (CUL5, UniProt Q93034). Core component of multiple SCF-like ECS (Elongin-Cullin 2/5-SOCS-box protein) E3 ubiquitin-protein ligase complexes, which mediate the ubiquitination and subsequent proteasomal degradation of target proteins. As a scaffold protein may contribute to catalysis through positioning of the substrate and the ubiquitin- conjugating enzyme. The functional specificity of the E3 ubiquitin-protein ligase complex depends on the variable substrate recognition component. ECS(SOCS1) seems to direct ubiquitination of JAk2. Seems to be involved poteosomal degradation of p53/TP53 stimulated by adenovirus E1B-55 kDa protein. May form a cell surface vasopressin receptor
RING-box protein 2 (RNF7, UniProt Q9UBF6). Probable component of the SCF (SKP1-CUL1-F-box protein) E3 ubiquitin ligase complex which mediates the ubiquitination and subsequent proteasomal degradation of target proteins involved in cell cycle progression, signal transduction and transcription. Through the RING-type zinc finger, seems to recruit the E2 ubiquitination enzyme to the complex and brings it into close proximity to the substrate. Promotes the neddylation of CUL5 via its interaction with UBE2F. May play a role in protecting cells from apoptosis induced by redox agents.
Transcription elongation factor B polypeptide 1 (TCEB1, UniProt Q15369). SIII, also known as elongin, is a general transcription elongation factor that increases the RNA polymerase II transcription elongation past template-encoded arresting sites. Subunit A is transcriptionally active and its transcription activity is strongly enhanced by binding to the dimeric complex of the SIII regulatory subunits B and C (elongin BC complex).
Transcription elongation factor B polypeptide 2 (TCEB2, UniProt Q15370). SIII, also known as elongin, is a general transcription elongation factor that increases the RNA polymerase II transcription elongation past template-encoded arresting sites. Subunit A is transcriptionally active and its transcription activity is strongly enhanced by binding to the dimeric complex of the SIII regulatory subunits B and C (elongin BC complex).